Text mining of the figure suggests these Homo sapiens genes: CTNNB1, DAAM1, RHOA

Caption: A, the planar cell polarity (PCP) pathway is activated by Fzd receptors independent of LPR5/6. Upon Fzd activation, Dvl-1 transduces the signal through small GTPases. Daam1 forms a complex with Dvl-1, which activates Rho and ROCK. In a second pathway independent of Daam1, activated Dvl-1 stimulates Rac1, which regulates JNK. B, Wnt/Ca2+pathway. Activation of Fzd receptors recruits heteromeric G-proteins that activate phospholipase C (PLC), producing DAG and IP3. DAG directly activates PKC. IP3 increases intracellular [Ca2+], activating Ca2+-sensitive enzymes such as CaMKII, calcineurin and PKC. Abbreviations: CaMKII, Ca2+/calmodulin-dependent protein kinases II; Daam-1, Dishevelled associated activator of morphogenesis-1; Fzd, Frizzled; JNK, c-Jun terminal kinase; PKC, protein kinase C; PLC, phospholipase C; ROCK, Rho-associated kinase.
Paper: Role of the Wnt-Frizzled system in cardiac pathophysiology: a rapidly developing, poorly understood area with enormous potential. Kristin Dawson, et al. J Physiol. 2013 Mar 15;591(Pt 6):1409-1432. PMC3607163, F2
Pathway figure: Role of the Wnt-Frizzled system in cardiac pathophysiology: a rapidly developing, poorly understood area with enormous potential
